MNXR199957: reaction in the MetaNetX namespace

Reaction: NADH + 3-hydroxydibenzofuran + H(+) + O2 = 2,2',3,4'-tetrahydroxybiphenyl + NAD(+)
Mass and charge balanced.
EC numbers: 1.14.12

The same reaction in each source database:
- MetaCyc RXN-23304: 3-hydroxydibenzofuran + NADH + dioxygen + H+ => 2,2',3,4'-tetrahydroxybiphenyl + NAD+
